# Estrogen receptor (gene ESR1, UniProt P03372, HMDBP02078, locus 6q25.1); also called ER, ER-alpha, Estradiol receptor, Nuclear receptor subfamily 3 group A member 1

Organism: Homo sapiens
Type: enzyme
Location: Nucleus
General function: Involved in sequence-specific DNA binding transcription factor activity
Specific function: Nuclear hormone receptor. The steroid hormones and their receptors are involved in the regulation of eukaryotic gene expression and affect cellular proliferation and differentiation in target tissues. Can activate the transcriptional activity of TFF1
Domains: Hormone_recep (PF00104), zf-C4 (PF00105), Oest_recep (PF02159)

## Pathways
Tamoxifen Action Pathway (SMP00471); Tamoxifen Metabolism Pathway (SMP00606)

## Associated metabolites
Estrone; Estradiol (PMID 17125913, 17138652, 2011412, 11752352); Estriol (PMID 2011412, 11752352); Medroxyprogesterone; Danazol; Progesterone (PMID 17103262, 17118173, 17203775, 17341305, 17415709); Diethylstilbestrol (PMID 17306201, 17308373, 17314305, 17317669, 17320868, 20387803, 11752352); Chlorotrianisene (PMID 2307235, 6872937, 17236558, 11752352); Etonogestrel (PMID 17139284, 17016423); Desogestrel (PMID 7750284, 10836199, 2175153); Levonorgestrel (PMID 16325240, 16084894, 16307966, 17634204, 16609013); Raloxifene (PMID 10068418, 10376571, 10418979, 10477535, 10485477, 11752352, 10507743, 16951478, 18778124); Toremifene (PMID 11747628, 12870885, 11752352, 15369444, 18279543, 17503894, 16917142, 16515478, 16503765, 16595024, 17062721); N-Desmethyltamoxifen (PMID 11752352, 2011412, 11906441, 20512796); Ethynodiol Diacetate (PMID 17139284, 17016423, 4123746); Clomifene (PMID 2011412, 20379036, 20091498, 19821295, 17055820, 19761360, 18320435, 15878925, 11752352); Dienestrol (PMID 3334987, 3622377, 9048584, 9558716, 15276617, 18976723, 11752352); Fulvestrant (PMID 11398912, 11922402, 12080538, 12113237, 12542403, 11752352, 20151846, 15018596, 15865850); Norgestimate (PMID 14670645, 2175153, 14672731); 17a-Ethynylestradiol (PMID 17095591, 17124377, 17125913, 17138652, 17142999, 19237207, 19434891, 11752352); Melatonin (PMID 15229223, 19796047); Trilostane (PMID 17109615, 12209583, 16806905); Naloxone (PMID 16546975); Fluoxymesterone (PMID 16538529, 10637238, 7044524, 8622076, 3058238); Estramustine (PMID 3314674, 3989343, 7703721, 6364362); Mestranol (PMID 20497523, 20524981, 11752352); Allylestrenol (PMID 17103262, 17118173, 17203775, 17341305, 17415709, 8820988); Genistein (PMID 10592235); Quinestrol (PMID 17139284, 17016423, 11752352, 21075131); Norelgestromin (PMID 14670645, 2175153, 14672731)

## Gene Ontology
Component: nucleus; intracellular membrane-bounded organelle; membrane-bounded organelle; organelle
Function: dna binding; cation binding; lipid binding; receptor activity; steroid binding; sequence-specific dna binding; ligand-dependent nuclear receptor activity; steroid hormone receptor activity; sequence-specific dna binding transcription factor activity; ion binding; metal ion binding; binding; nucleic acid binding; transition metal ion binding; zinc ion binding; signal transducer activity; molecular transducer activity
Process: regulation of transcription, dna-dependent; regulation of transcription; regulation of gene expression; biological regulation; regulation of biological process; regulation of metabolic process; regulation of macromolecule metabolic process

## References
PMID 14574404, PMID 18187866, PMID 12917342, PMID 17998543, PMID 10567404, PMID 15199063, PMID 11113208, PMID 12415108, PMID 15047147, PMID 17347654, PMID 11971969, PMID 16427018, PMID 3754034, PMID 3753802, PMID 8600466, PMID 7476978, PMID 10619354, PMID 7916651, PMID 7539106, PMID 1577818, PMID 7838153, PMID 8999954, PMID 9627117, PMID 10428798, PMID 10359819, PMID 10825160, PMID 11358960, PMID 15891768, PMID 15940264, PMID 16603732, PMID 16684779, PMID 17658481, PMID 17914104, PMID 17006958, PMID 17311814, PMID 19712589, PMID 19117995, PMID 19383985, PMID 19636373, PMID 2247153, PMID 8221895, PMID 9338790, PMID 9600906, PMID 9875847, PMID 9619507, PMID 2792078, PMID 8961262, PMID 9195227, PMID 10942433, PMID 17224074